# HAP1 transcriptional repressor complex, SSA2 variant
Organism: Saccharomyces cerevisiae S288C
Complex Portal accession: CPX-1883
Also called: Hap1-Ssa-Ydj1-Sro9 complex; High-molecular-weight complex; HMC

Represses the transcriptional activity of HAP1 in the absence of haem. When haem concentration increases, haem enhances the interaction of Hsp90 with HAP1 and binds to HAP1, causing conformational changes in the multi-chaperone-HAP1 complex and leading to HAP1 activation.

Gene Ontology: nucleus (GO:0005634); transcription repressor complex (GO:0017053); negative regulation of transcription, DNA-templated (GO:0045892); response to oxygen levels (GO:0070482)

Components:
1. HAP1 (Heme-responsive zinc finger transcription factor HAP1, UniProt P0CE41), 2 copies
2. SSA2 (Heat shock protein SSA2, UniProt P10592)
3. YDJ1 (Mitochondrial protein import protein MAS5, UniProt P25491), 1 copy
4. SRO9 (RNA-binding protein SRO9, UniProt P25567), 5 copies

Evidence: biological system reconstruction evidence based on inference from background scientific knowledge used in manual assertion (ECO:0005547)